(3,6-dideoxy-4-C-(1-hydroxyethyl)-D-xylo-hexose (cpd25671) in ModelSEED biochemistry

formula C8H16O5, charge 0, mass 192.0; SMILES C[C@@H](O)[C@@]1(O)C[C@@H](O)[C@H](O)O[C@@H]1C; InChIKey GBHWSZVYPRVYEL-PVFLNQBWSA-N

Synonyms: 3,6-dideoxy-4-C-(1-hydroxyethyl)-D-xylo-hexose; yersiniose A

MetaCyc CPD-9397

Formed in:
- H2O [inside] + ATP [inside] + (3,6-dideoxy-4-C-(1-hydroxyethyl)-D-xylo-hexose [outside] => ADP [inside] + Phosphate [inside] + H+ [inside] + (3,6-dideoxy-4-C-(1-hydroxyethyl)-D-xylo-hexose [inside] (rxn18429, EC 3.6.3.17)
- (3,6-dideoxy-4-C-(1-hydroxyethyl)-D-xylo-hexose [outside] <=> (3,6-dideoxy-4-C-(1-hydroxyethyl)-D-xylo-hexose [inside] (rxn29442)
- H+ [outside] + (3,6-dideoxy-4-C-(1-hydroxyethyl)-D-xylo-hexose [outside] <=> H+ [inside] + (3,6-dideoxy-4-C-(1-hydroxyethyl)-D-xylo-hexose [inside] (rxn29611)